Curated chemical-gene interactions, Comparative Toxicogenomics Database
Organism: organism not stated

Interactions in context:
- the compound results in increased hydroxylation of and results in increased degradation of HIF1A protein (PMID 24128854)
- [the compound results in increased hydroxylation of and results in increased degradation of HIF1A protein] which results in decreased expression of VEGFA (PMID 24128854)
- IDH1 protein mutant form results in increased reduction of the compound (PMID 25391653)
- IDH1 protein results in increased carboxylation of the compound (PMID 23504317)
- IDH2 protein results in increased carboxylation of the compound (PMID 23504317)

Effects on cell and tissue processes:
- [[the compound results in increased hydroxylation of and results in increased degradation of HIF1A protein] which results in decreased expression of VEGFA] which results in decreased angiogenesis (PMID 24128854)

Compound: Ketoglutaric Acids (MeSH D007656)
